Reaction: 5beta-androstane-3alpha,17beta-diol + NADP(+) = 5beta-dihydrotestosterone + H(+) + NADPH
Mass and charge balanced.
Compounds:
- 5beta-androstane-3alpha,17beta-diol (MNXM1107823; chebi:36714), C19H32O2, charge 0, SMILES C[C@]12CC[C@@H](O)C[C@H]1CC[C@@H]1[C@@H]2CC[C@]2(C)[C@@H](O)CC[C@@H]12
- NADP(+) (MNXM5; chebi:58349), C21H25N7O17P3, charge -3, SMILES NC(=O)C1=CC=C[N+]([C@@H]2O[C@H](COP(=O)([O-])OP(=O)([O-])OC[C@H]3O[C@@H](N4C=NC5=C4N=CN=C5N)[C@H](OP(=O)([O-])[O-])[C@@H]3O)[C@@H](O)[C@H]2O)=C1
- 5beta-dihydrotestosterone (MNXM162808; chebi:2150), C19H30O2, charge 0, SMILES C[C@]12CCC(=O)C[C@H]1CC[C@@H]1[C@@H]2CC[C@]2(C)[C@@H](O)CC[C@@H]12
- H(+) (MNXM1; mnx:PROTON), H, charge 1, SMILES [H+]
- NADPH (MNXM738702; chebi:57783), C21H26N7O17P3, charge -4, SMILES NC(=O)C1=CN([C@@H]2O[C@H](COP(=O)([O-])OP(=O)([O-])OC[C@H]3O[C@@H](N4C=NC5=C4N=CN=C5N)[C@H](OP(=O)([O-])[O-])[C@@H]3O)[C@@H](O)[C@H]2O)C=CC1

The same reaction in each source database:
- Rhea: 5beta-dihydrotestosterone + NADPH + H(+) = 5beta-androstane-3alpha,17beta-diol + NADP(+)
- SABIO-RK: H+ + NADPH + 5beta-Androstane-17beta-ol-3-one = NADP+ + 5beta-Androstane-3alpha,17beta-diol

Names: carbonyl reductase (NADPH); 3(or 17)alpha-hydroxysteroid dehydrogenase; 3beta-(or 20alpha)-hydroxysteroid dehydrogenase; 3alpha-hydroxysteroid dehydrogenase (Re-specific); 3alpha-hydroxysteroid 3-dehydrogenase (Si-specific)
EC numbers: 1.1.1.184 (carbonyl reductase (NADPH)); 1.1.1.209 (3(or 17)alpha-hydroxysteroid dehydrogenase); 1.1.1.210 (3beta-(or 20alpha)-hydroxysteroid dehydrogenase); 1.1.1.213 (3alpha-hydroxysteroid dehydrogenase (Re-specific)); 1.1.1.50 (3alpha-hydroxysteroid 3-dehydrogenase (Si-specific))
Source identifiers: Rhea 69028, SABIO-RK 7912
MetaNetX MNXR133542
